MNXR198344: BHBDCLOS-RXN

Reaction: NADH (MNXM10) + acetoacetyl-CoA (MNXM1103802) + H(+) (MNXM1) = 3-hydroxybutanoyl-CoA (MNXM1364141) + NAD(+) (MNXM8)
Mass and charge balanced.
EC numbers: 1.1.1.35 (3-hydroxyacyl-CoA dehydrogenase)

The same reaction in each source database:
- Rhea 42048: 3-hydroxybutanoyl-CoA + NAD(+) = acetoacetyl-CoA + NADH + H(+)
- ModelSEED rxn32645 (BHBDCLOS-RXN; rxn201_x): NAD + 3-Hydroxybutanoyl-CoA = NADH + H+ + Acetoacetyl-CoA
